Pathway: dTTP biosynthesis
Organism: Thiobacillus denitrificans (strain ATCC 25259 / T1)

Class: Pyrimidine metabolism

Member: Thymidylate synthase, gene thyA (Tbd_2040), UniProt Q3SH96, EC 2.1.1.45
  dUMP + (6R)-5,10-methylene-5,6,7,8-tetrahydrofolate = 7,8-dihydrofolate + dTMP [RHEA:12104]
  Location: Cytoplasm
  Evidence for the pathway: by sequence model
